Lipopolysaccharides (part 40 of 46)
Homo sapiens, Comparative Toxicogenomics Database, MeSH D008070

- [S-(1,2-dichlorovinyl)cysteine co-treated with Lipopolysaccharides] results in increased expression of TSPAN1 mRNA (PMID 35811015)
- [S-(1,2-dichlorovinyl)cysteine affects the susceptibility to Lipopolysaccharides] which results in increased expression of TSPAN11 mRNA (PMID 35811015)
- [S-(1,2-dichlorovinyl)cysteine co-treated with Lipopolysaccharides] results in decreased expression of TSPAN11 mRNA (PMID 35811015)
- [S-(1,2-dichlorovinyl)cysteine affects the susceptibility to Lipopolysaccharides] which results in increased expression of TSPAN14 mRNA (PMID 35811015)
- [S-(1,2-dichlorovinyl)cysteine co-treated with Lipopolysaccharides] results in decreased expression of TSPAN14 mRNA (PMID 35811015)
- [S-(1,2-dichlorovinyl)cysteine affects the susceptibility to Lipopolysaccharides] which results in increased expression of TSPAN18 mRNA (PMID 35811015)
- [S-(1,2-dichlorovinyl)cysteine co-treated with Lipopolysaccharides] results in decreased expression of TSPAN18 mRNA (PMID 35811015)
- [S-(1,2-dichlorovinyl)cysteine co-treated with Lipopolysaccharides] results in decreased expression of TSPAN9 mRNA (PMID 35811015)
- [S-(1,2-dichlorovinyl)cysteine affects the susceptibility to Lipopolysaccharides] which results in increased expression of TSPOAP1 mRNA (PMID 35811015)
- [S-(1,2-dichlorovinyl)cysteine co-treated with Lipopolysaccharides] results in increased expression of TSPOAP1 mRNA (PMID 35811015)
- [S-(1,2-dichlorovinyl)cysteine co-treated with Lipopolysaccharides] results in increased expression of TSSK4 mRNA (PMID 35811015)
- [Lipopolysaccharides co-treated with Resveratrol] results in increased expression of TSTD1 mRNA (PMID 26667767)
- [S-(1,2-dichlorovinyl)cysteine affects the susceptibility to Lipopolysaccharides] which results in increased expression of TSTD3 mRNA (PMID 35811015)
- [S-(1,2-dichlorovinyl)cysteine affects the susceptibility to Lipopolysaccharides] which results in increased expression of TTBK1 mRNA (PMID 35811015)
- [S-(1,2-dichlorovinyl)cysteine co-treated with Lipopolysaccharides] results in increased expression of TTBK1 mRNA (PMID 35811015)
- [S-(1,2-dichlorovinyl)cysteine affects the susceptibility to Lipopolysaccharides] which results in increased expression of TTC3P1 mRNA (PMID 35811015)
- [S-(1,2-dichlorovinyl)cysteine co-treated with Lipopolysaccharides] results in increased expression of TTC4 mRNA (PMID 35811015)
- [S-(1,2-dichlorovinyl)cysteine affects the susceptibility to Lipopolysaccharides] which results in increased expression of TTC7A mRNA (PMID 35811015)
- [S-(1,2-dichlorovinyl)cysteine affects the susceptibility to Lipopolysaccharides] which results in increased expression of TTLL7 mRNA (PMID 35811015)
- [S-(1,2-dichlorovinyl)cysteine affects the susceptibility to Lipopolysaccharides] which results in increased expression of TTN mRNA (PMID 35811015)
- [S-(1,2-dichlorovinyl)cysteine co-treated with Lipopolysaccharides] results in increased expression of TTN mRNA (PMID 35811015)
- S-(1,2-dichlorovinyl)cysteine inhibits the reaction [Lipopolysaccharides results in increased expression of TTYH2 mRNA] (PMID 35811015)
- [S-(1,2-dichlorovinyl)cysteine affects the susceptibility to Lipopolysaccharides] which results in increased expression of TUBA1A mRNA (PMID 35811015)
- [S-(1,2-dichlorovinyl)cysteine affects the susceptibility to Lipopolysaccharides] which results in increased expression of TUBA3FP mRNA (PMID 35811015)
- [S-(1,2-dichlorovinyl)cysteine co-treated with Lipopolysaccharides] results in decreased expression of TUBA3FP mRNA (PMID 35811015)
- [S-(1,2-dichlorovinyl)cysteine affects the susceptibility to Lipopolysaccharides] which results in increased expression of TUBA4A mRNA (PMID 35811015)
- [S-(1,2-dichlorovinyl)cysteine affects the susceptibility to Lipopolysaccharides] which results in increased expression of TUBA8 mRNA (PMID 35811015)
- [S-(1,2-dichlorovinyl)cysteine co-treated with Lipopolysaccharides] results in decreased expression of TUBA8 mRNA (PMID 35811015)
- [S-(1,2-dichlorovinyl)cysteine affects the susceptibility to Lipopolysaccharides] which results in increased expression of TUBB2A mRNA (PMID 35811015)
- [S-(1,2-dichlorovinyl)cysteine co-treated with Lipopolysaccharides] results in increased expression of TUBB2B mRNA (PMID 35811015)
- S-(1,2-dichlorovinyl)cysteine inhibits the reaction [Lipopolysaccharides results in increased expression of TUBB2B mRNA] (PMID 35811015)
- [S-(1,2-dichlorovinyl)cysteine affects the susceptibility to Lipopolysaccharides] which results in increased expression of TUBB4A mRNA (PMID 35811015)
- [Acetaminophen co-treated with Lipopolysaccharides] results in increased expression of TUFM mRNA (PMID 31059760)
- [S-(1,2-dichlorovinyl)cysteine affects the susceptibility to Lipopolysaccharides] which results in increased expression of TWISTNB mRNA (PMID 35811015)
- Mercuric Chloride inhibits the reaction [Lipopolysaccharides results in decreased expression of TXN protein] (PMID 17959236)
- [Acetaminophen co-treated with Lipopolysaccharides] results in decreased expression of TXN2 mRNA (PMID 31059760)
- [Lipopolysaccharides co-treated with Peptidoglycan] results in increased expression of TXN2 protein (PMID 21355852)
- Thiomalates promotes the reaction [[Lipopolysaccharides co-treated with Peptidoglycan] results in increased expression of TXN2 protein] (PMID 21355852)
- [S-(1,2-dichlorovinyl)cysteine co-treated with Lipopolysaccharides] results in increased expression of TXNP6 mRNA (PMID 35811015)
- [S-(1,2-dichlorovinyl)cysteine co-treated with Lipopolysaccharides] results in increased expression of TXNRD1 mRNA (PMID 35811015)
- [Acetaminophen co-treated with Lipopolysaccharides] results in decreased expression of TXNRD2 mRNA (PMID 31059760)
- S-(1,2-dichlorovinyl)cysteine inhibits the reaction [Lipopolysaccharides results in increased expression of TYMP mRNA] (PMID 35811015)
- Plant Extracts affects the reaction [Lipopolysaccharides affects the expression of TYMS mRNA] (PMID 28070326)
- [S-(1,2-dichlorovinyl)cysteine affects the susceptibility to Lipopolysaccharides] which results in increased expression of UBE2E1-AS1 mRNA (PMID 35811015)
- [S-(1,2-dichlorovinyl)cysteine co-treated with Lipopolysaccharides] results in increased expression of UBE2E1-AS1 mRNA (PMID 35811015)
- [S-(1,2-dichlorovinyl)cysteine affects the susceptibility to Lipopolysaccharides] which results in increased expression of UBE2E2-DT mRNA (PMID 35811015)
- [S-(1,2-dichlorovinyl)cysteine co-treated with Lipopolysaccharides] results in increased expression of UBE2E2-DT mRNA (PMID 35811015)
- UBE2I protein inhibits the reaction [Lipopolysaccharides results in increased abundance of Cholesterol] (PMID 33677747)
- [S-(1,2-dichlorovinyl)cysteine affects the susceptibility to Lipopolysaccharides] which results in increased expression of UBQLNL mRNA (PMID 35811015)
- [S-(1,2-dichlorovinyl)cysteine affects the susceptibility to Lipopolysaccharides] which results in increased expression of UBXN10 mRNA (PMID 35811015)
- [S-(1,2-dichlorovinyl)cysteine co-treated with Lipopolysaccharides] results in decreased expression of UBXN10 mRNA (PMID 35811015)
- [usnic acid co-treated with Lipopolysaccharides] results in increased expression of UGT1A4 mRNA (PMID 22777745)
- [S-(1,2-dichlorovinyl)cysteine affects the susceptibility to Lipopolysaccharides] which results in increased expression of UGT2B7 mRNA (PMID 35811015)
- [S-(1,2-dichlorovinyl)cysteine co-treated with Lipopolysaccharides] results in increased expression of UGT2B7 mRNA (PMID 35811015)
- [S-(1,2-dichlorovinyl)cysteine co-treated with Lipopolysaccharides] results in decreased expression of UMODL1 mRNA (PMID 35811015)
- [S-(1,2-dichlorovinyl)cysteine affects the susceptibility to Lipopolysaccharides] which results in increased expression of UMODL1-AS1 mRNA (PMID 35811015)
- [S-(1,2-dichlorovinyl)cysteine co-treated with Lipopolysaccharides] results in decreased expression of UMODL1-AS1 mRNA (PMID 35811015)
- [S-(1,2-dichlorovinyl)cysteine affects the susceptibility to Lipopolysaccharides] which results in increased expression of UNC5B-AS1 mRNA (PMID 35811015)
- S-(1,2-dichlorovinyl)cysteine inhibits the reaction [Lipopolysaccharides results in increased expression of UNC5C mRNA] (PMID 35811015)
- [S-(1,2-dichlorovinyl)cysteine affects the susceptibility to Lipopolysaccharides] which results in increased expression of UNC5D mRNA (PMID 35811015)
- [S-(1,2-dichlorovinyl)cysteine co-treated with Lipopolysaccharides] results in increased expression of UNC5D mRNA (PMID 35811015)
- [S-(1,2-dichlorovinyl)cysteine affects the susceptibility to Lipopolysaccharides] which results in increased expression of UNC80 mRNA (PMID 35811015)
- [S-(1,2-dichlorovinyl)cysteine co-treated with Lipopolysaccharides] results in increased expression of UNC80 mRNA (PMID 35811015)
- [S-(1,2-dichlorovinyl)cysteine affects the susceptibility to Lipopolysaccharides] which results in increased expression of UNKL mRNA (PMID 35811015)
- [S-(1,2-dichlorovinyl)cysteine co-treated with Lipopolysaccharides] results in increased expression of UNKL mRNA (PMID 35811015)
- [S-(1,2-dichlorovinyl)cysteine affects the susceptibility to Lipopolysaccharides] which results in increased expression of UPB1 mRNA (PMID 35811015)
- [S-(1,2-dichlorovinyl)cysteine co-treated with Lipopolysaccharides] results in increased expression of UPB1 mRNA (PMID 35811015)
- [S-(1,2-dichlorovinyl)cysteine affects the susceptibility to Lipopolysaccharides] which results in increased expression of UPK2 mRNA (PMID 35811015)
- [S-(1,2-dichlorovinyl)cysteine co-treated with Lipopolysaccharides] results in increased expression of UPK2 mRNA (PMID 35811015)
- [Acetaminophen co-treated with Lipopolysaccharides] results in decreased expression of UQCR10 mRNA (PMID 31059760)
- [Lipopolysaccharides co-treated with Resveratrol] results in increased expression of UQCR10 mRNA (PMID 26667767)
- [Acetaminophen co-treated with Lipopolysaccharides] results in decreased expression of UQCR11 mRNA (PMID 31059760)
- [Acetaminophen co-treated with Lipopolysaccharides] results in decreased expression of UQCRB mRNA (PMID 31059760)
- [Acetaminophen co-treated with Lipopolysaccharides] results in decreased expression of UQCRFS1 mRNA (PMID 31059760)
- [Acetaminophen co-treated with Lipopolysaccharides] results in decreased expression of UQCRQ mRNA (PMID 31059760)
- [S-(1,2-dichlorovinyl)cysteine co-treated with Lipopolysaccharides] results in decreased expression of USH1C mRNA (PMID 35811015)
- [S-(1,2-dichlorovinyl)cysteine affects the susceptibility to Lipopolysaccharides] which results in increased expression of USP12 mRNA (PMID 35811015)
- [S-(1,2-dichlorovinyl)cysteine co-treated with Lipopolysaccharides] results in increased expression of USP12 mRNA (PMID 35811015)
- [S-(1,2-dichlorovinyl)cysteine affects the susceptibility to Lipopolysaccharides] which results in increased expression of USP12-DT mRNA (PMID 35811015)
- [S-(1,2-dichlorovinyl)cysteine affects the susceptibility to Lipopolysaccharides] which results in increased expression of USP12PX mRNA (PMID 35811015)
- [S-(1,2-dichlorovinyl)cysteine co-treated with Lipopolysaccharides] results in increased expression of USP12PX mRNA (PMID 35811015)
- [S-(1,2-dichlorovinyl)cysteine affects the susceptibility to Lipopolysaccharides] which results in increased expression of USP12PY mRNA (PMID 35811015)
- S-(1,2-dichlorovinyl)cysteine inhibits the reaction [Lipopolysaccharides results in increased expression of USP18 mRNA] (PMID 35811015)
- [S-(1,2-dichlorovinyl)cysteine affects the susceptibility to Lipopolysaccharides] which results in increased expression of USP2 mRNA (PMID 35811015)
- [S-(1,2-dichlorovinyl)cysteine co-treated with Lipopolysaccharides] results in decreased expression of USP2 mRNA (PMID 35811015)
- [S-(1,2-dichlorovinyl)cysteine affects the susceptibility to Lipopolysaccharides] which results in increased expression of USP41P mRNA (PMID 35811015)
- S-(1,2-dichlorovinyl)cysteine inhibits the reaction [Lipopolysaccharides results in decreased expression of USP9Y mRNA] (PMID 35811015)
- [S-(1,2-dichlorovinyl)cysteine affects the susceptibility to Lipopolysaccharides] which results in increased expression of UST mRNA (PMID 35811015)
- [S-(1,2-dichlorovinyl)cysteine affects the susceptibility to Lipopolysaccharides] which results in increased expression of UTS2R mRNA (PMID 35811015)
- [S-(1,2-dichlorovinyl)cysteine co-treated with Lipopolysaccharides] results in decreased expression of UTS2R mRNA (PMID 35811015)
- S-(1,2-dichlorovinyl)cysteine inhibits the reaction [Lipopolysaccharides results in decreased expression of UVRAG-DT mRNA] (PMID 35811015)
- [S-(1,2-dichlorovinyl)cysteine affects the susceptibility to Lipopolysaccharides] which results in increased expression of VAMP1 mRNA (PMID 35811015)
- [Acetaminophen co-treated with Lipopolysaccharides] results in decreased expression of VARS2 mRNA (PMID 31059760)
- [S-(1,2-dichlorovinyl)cysteine affects the susceptibility to Lipopolysaccharides] which results in increased expression of VASH1 mRNA (PMID 35811015)
- [S-(1,2-dichlorovinyl)cysteine co-treated with Lipopolysaccharides] results in decreased expression of VASH1 mRNA (PMID 35811015)
- [S-(1,2-dichlorovinyl)cysteine affects the susceptibility to Lipopolysaccharides] which results in increased expression of VASH2 mRNA (PMID 35811015)
- [S-(1,2-dichlorovinyl)cysteine affects the susceptibility to Lipopolysaccharides] which results in increased expression of VAT1L mRNA (PMID 35811015)
- [S-(1,2-dichlorovinyl)cysteine co-treated with Lipopolysaccharides] results in decreased expression of VAT1L mRNA (PMID 35811015)
- 1-(4-(1,1-dimethylheptyl)-2,6-dimethoxyphenyl)-3-methylcyclohexanol inhibits the reaction [Lipopolysaccharides results in increased expression of VCAM1 protein] (PMID 22442067)
- 22-hydroxycholesterol promotes the reaction [Lipopolysaccharides results in increased expression of VCAM1 mRNA] (PMID 19426978)
- 24,25-epoxycholesterol promotes the reaction [Lipopolysaccharides results in increased expression of VCAM1 mRNA] (PMID 19426978)
- 3,4-dihydroxyphenylethanol inhibits the reaction [Lipopolysaccharides results in increased expression of VCAM1 mRNA] (PMID 12615669)
- 3,4-dihydroxyphenylethanol inhibits the reaction [Lipopolysaccharides results in increased expression of VCAM1 protein] (PMID 12615669)
- Acetylcysteine inhibits the reaction [Lipopolysaccharides results in increased expression of VCAM1 protein] (PMID 12615669)
- bicalutamide inhibits the reaction [Dihydrotestosterone inhibits the reaction [Lipopolysaccharides results in increased expression of VCAM1 mRNA]] (PMID 16317058)
- cordycepin inhibits the reaction [Lipopolysaccharides results in increased expression of VCAM1 mRNA] (PMID 21607289)
- Dihydrotestosterone inhibits the reaction [Lipopolysaccharides results in increased expression of VCAM1 mRNA] (PMID 16317058)
- Dihydrotestosterone inhibits the reaction [Lipopolysaccharides results in increased expression of VCAM1 protein] (PMID 16317058)
- gingerenone A inhibits the reaction [Lipopolysaccharides results in increased expression of VCAM1 mRNA] (PMID 28513976)
- gingerenone A inhibits the reaction [Lipopolysaccharides results in increased expression of VCAM1 protein] (PMID 28513976)
- GW 3965 inhibits the reaction [Lipopolysaccharides results in increased expression of VCAM1 mRNA] (PMID 19426978)
- Hydrocortisone inhibits the reaction [Lipopolysaccharides results in increased expression of VCAM1 protein] (PMID 15358673)
- hydroxysafflor yellow A inhibits the reaction [Lipopolysaccharides results in increased expression of VCAM1 mRNA] (PMID 22007554)
- Lipopolysaccharides results in increased expression of and results in increased secretion of VCAM1 protein (PMID 21035309)
- Medroxyprogesterone Acetate inhibits the reaction [Hydrocortisone inhibits the reaction [Lipopolysaccharides results in increased expression of VCAM1 protein]] (PMID 15358673)
- Medroxyprogesterone Acetate inhibits the reaction [Lipopolysaccharides results in increased expression of VCAM1 protein] (PMID 15358673)
- Mifepristone inhibits the reaction [Medroxyprogesterone Acetate inhibits the reaction [Lipopolysaccharides results in increased expression of VCAM1 protein]] (PMID 15358673)
- Mifepristone inhibits the reaction [Progesterone inhibits the reaction [Lipopolysaccharides results in increased expression of VCAM1 protein]] (PMID 15358673)
- oleuropein inhibits the reaction [Lipopolysaccharides results in increased expression of VCAM1 mRNA] (PMID 12615669)
- oleuropein inhibits the reaction [Lipopolysaccharides results in increased expression of VCAM1 protein] (PMID 12615669)
- Org 31710 inhibits the reaction [Progesterone inhibits the reaction [Lipopolysaccharides results in increased expression of VCAM1 protein]] (PMID 15358673)
- Progesterone inhibits the reaction [Lipopolysaccharides results in increased expression of VCAM1 protein] (PMID 15358673)
- Quercetin promotes the reaction [Lipopolysaccharides results in increased expression of VCAM1 mRNA] (PMID 21371465)
- Resveratrol inhibits the reaction [Lipopolysaccharides results in increased expression of VCAM1 mRNA] (PMID 12615669)
- Resveratrol inhibits the reaction [Lipopolysaccharides results in increased expression of VCAM1 protein] (PMID 12615669, 9846848)
- S-(1,2-dichlorovinyl)cysteine inhibits the reaction [Lipopolysaccharides results in increased expression of VCAM1 mRNA] (PMID 35811015)
- sodium bisulfide inhibits the reaction [Lipopolysaccharides results in increased expression of VCAM1 protein] (PMID 29128401)
- T0901317 inhibits the reaction [Lipopolysaccharides results in increased expression of VCAM1 mRNA] (PMID 19426978)
- Zinc inhibits the reaction [Lipopolysaccharides results in increased expression of and results in increased secretion of VCAM1 protein] (PMID 21035309)
- [S-(1,2-dichlorovinyl)cysteine affects the susceptibility to Lipopolysaccharides] which results in increased expression of VCAN mRNA (PMID 35811015)
- [S-(1,2-dichlorovinyl)cysteine co-treated with Lipopolysaccharides] results in decreased expression of VCAN mRNA (PMID 35811015)
- [S-(1,2-dichlorovinyl)cysteine co-treated with Lipopolysaccharides] results in decreased expression of VCL mRNA (PMID 35811015)
- [S-(1,2-dichlorovinyl)cysteine affects the susceptibility to Lipopolysaccharides] which results in increased expression of VCX mRNA (PMID 35811015)
- [S-(1,2-dichlorovinyl)cysteine co-treated with Lipopolysaccharides] results in increased expression of VCX mRNA (PMID 35811015)
- Lipopolysaccharides inhibits the reaction [Calcitriol results in increased expression of VDR protein] (PMID 15876428)
- Lipopolysaccharides results in decreased expression of and results in decreased activity of VDR protein (PMID 15876428)
- 2-(4-morpholinyl)-8-phenyl-4H-1-benzopyran-4-one inhibits the reaction [Lipopolysaccharides results in increased expression of VEGFA mRNA] (PMID 34978009)
- 2-(4-morpholinyl)-8-phenyl-4H-1-benzopyran-4-one inhibits the reaction [Lipopolysaccharides results in increased expression of VEGFA protein] (PMID 34978009)
- 3-(5'-hydroxymethyl-2'-furyl)-1-benzylindazole inhibits the reaction [Lipopolysaccharides results in increased expression of VEGFA mRNA] (PMID 22087807)
- bardoxolone methyl inhibits the reaction [Lipopolysaccharides results in increased expression of and results in increased secretion of VEGFA protein] (PMID 26918785)
- bardoxolone methyl inhibits the reaction [Lipopolysaccharides results in increased expression of VEGFA mRNA] (PMID 26918785)
- idelalisib inhibits the reaction [Lipopolysaccharides results in increased expression of VEGFA mRNA] (PMID 34978009)
- idelalisib inhibits the reaction [Lipopolysaccharides results in increased expression of VEGFA protein] (PMID 34978009)
- Lipopolysaccharides inhibits the reaction [7-difluoromethyl-5,4'-dimethoxygenistein results in decreased expression of VEGFA mRNA] (PMID 32186776)
- Lipopolysaccharides inhibits the reaction [7-difluoromethyl-5,4'-dimethoxygenistein results in decreased expression of VEGFA protein] (PMID 32186776)
- Lipopolysaccharides promotes the reaction [Dipyridamole results in increased secretion of VEGFA protein] (PMID 20067761)
- Lipopolysaccharides results in increased expression of and results in increased secretion of VEGFA protein (PMID 26918785)
- Oxygen deficiency promotes the reaction [Lipopolysaccharides results in increased expression of VEGFA mRNA] (PMID 22087807)
- S-(1,2-dichlorovinyl)cysteine inhibits the reaction [Lipopolysaccharides results in increased expression of VEGFC mRNA] (PMID 35811015)
- [S-(1,2-dichlorovinyl)cysteine affects the susceptibility to Lipopolysaccharides] which results in increased expression of VEGFD mRNA (PMID 35811015)
- [S-(1,2-dichlorovinyl)cysteine co-treated with Lipopolysaccharides] results in increased expression of VEGFD mRNA (PMID 35811015)
- [S-(1,2-dichlorovinyl)cysteine affects the susceptibility to Lipopolysaccharides] which results in increased expression of VGLL2 mRNA (PMID 35811015)
- [S-(1,2-dichlorovinyl)cysteine co-treated with Lipopolysaccharides] results in increased expression of VGLL2 mRNA (PMID 35811015)
- [S-(1,2-dichlorovinyl)cysteine co-treated with Lipopolysaccharides] results in increased expression of VGLL3 mRNA (PMID 35811015)
- Resveratrol inhibits the reaction [Lipopolysaccharides results in increased expression of VIM mRNA] (PMID 25069516)
- Resveratrol inhibits the reaction [Lipopolysaccharides results in increased expression of VIM protein] (PMID 25069516)
- [S-(1,2-dichlorovinyl)cysteine affects the susceptibility to Lipopolysaccharides] which results in increased expression of VIM mRNA (PMID 35811015)
- [S-(1,2-dichlorovinyl)cysteine affects the susceptibility to Lipopolysaccharides] which results in increased expression of VIPR1 mRNA (PMID 35811015)
- [S-(1,2-dichlorovinyl)cysteine affects the susceptibility to Lipopolysaccharides] which results in increased expression of VN1R96P mRNA (PMID 35811015)
- [S-(1,2-dichlorovinyl)cysteine co-treated with Lipopolysaccharides] results in decreased expression of VN1R96P mRNA (PMID 35811015)
- [S-(1,2-dichlorovinyl)cysteine affects the susceptibility to Lipopolysaccharides] which results in increased expression of VPS37D mRNA (PMID 35811015)
- [S-(1,2-dichlorovinyl)cysteine co-treated with Lipopolysaccharides] results in decreased expression of VPS37D mRNA (PMID 35811015)
- [S-(1,2-dichlorovinyl)cysteine affects the susceptibility to Lipopolysaccharides] which results in increased expression of VSIG4 mRNA (PMID 35811015)
- [S-(1,2-dichlorovinyl)cysteine co-treated with Lipopolysaccharides] results in decreased expression of VSIG4 mRNA (PMID 35811015)
- [S-(1,2-dichlorovinyl)cysteine affects the susceptibility to Lipopolysaccharides] which results in increased expression of VSIR mRNA (PMID 35811015)
- [S-(1,2-dichlorovinyl)cysteine co-treated with Lipopolysaccharides] results in decreased expression of VSIR mRNA (PMID 35811015)
- [S-(1,2-dichlorovinyl)cysteine affects the susceptibility to Lipopolysaccharides] which results in increased expression of VSNL1 mRNA (PMID 35811015)
- [S-(1,2-dichlorovinyl)cysteine co-treated with Lipopolysaccharides] results in increased expression of VSNL1 mRNA (PMID 35811015)
- [S-(1,2-dichlorovinyl)cysteine co-treated with Lipopolysaccharides] results in decreased expression of VSTM2L mRNA (PMID 35811015)
- [S-(1,2-dichlorovinyl)cysteine affects the susceptibility to Lipopolysaccharides] which results in increased expression of VSTM4 mRNA (PMID 35811015)
- [S-(1,2-dichlorovinyl)cysteine affects the susceptibility to Lipopolysaccharides] which results in increased expression of VTA1P1 mRNA (PMID 35811015)
- [S-(1,2-dichlorovinyl)cysteine co-treated with Lipopolysaccharides] results in increased expression of VTA1P1 mRNA (PMID 35811015)
- [S-(1,2-dichlorovinyl)cysteine co-treated with Lipopolysaccharides] results in increased expression of VTI1BP2 mRNA (PMID 35811015)
- [S-(1,2-dichlorovinyl)cysteine affects the susceptibility to Lipopolysaccharides] which results in increased expression of VTRNA1-1 mRNA (PMID 35811015)
- [S-(1,2-dichlorovinyl)cysteine co-treated with Lipopolysaccharides] results in decreased expression of VWA1 mRNA (PMID 35811015)
- [S-(1,2-dichlorovinyl)cysteine affects the susceptibility to Lipopolysaccharides] which results in increased expression of VWA5A mRNA (PMID 35811015)
- [S-(1,2-dichlorovinyl)cysteine co-treated with Lipopolysaccharides] results in increased expression of VWA7 mRNA (PMID 35811015)
- [S-(1,2-dichlorovinyl)cysteine affects the susceptibility to Lipopolysaccharides] which results in increased expression of VWA8-AS1 mRNA (PMID 35811015)
- [S-(1,2-dichlorovinyl)cysteine affects the susceptibility to Lipopolysaccharides] which results in increased expression of VWC2 mRNA (PMID 35811015)
- [S-(1,2-dichlorovinyl)cysteine affects the susceptibility to Lipopolysaccharides] which results in increased expression of WARS1 mRNA (PMID 35811015)
- [Acetaminophen co-treated with Lipopolysaccharides] results in decreased expression of WARS2 mRNA (PMID 31059760)
- [S-(1,2-dichlorovinyl)cysteine co-treated with Lipopolysaccharides] results in decreased expression of WASIR2 mRNA (PMID 35811015)
- [S-(1,2-dichlorovinyl)cysteine affects the susceptibility to Lipopolysaccharides] which results in increased expression of WDR93 mRNA (PMID 35811015)
- S-(1,2-dichlorovinyl)cysteine inhibits the reaction [Lipopolysaccharides results in decreased expression of WEE2-AS1 mRNA] (PMID 35811015)
- [S-(1,2-dichlorovinyl)cysteine co-treated with Lipopolysaccharides] results in increased expression of WFDC21P mRNA (PMID 35811015)
- S-(1,2-dichlorovinyl)cysteine inhibits the reaction [Lipopolysaccharides results in decreased expression of WHAMMP2 mRNA] (PMID 35811015)
- [S-(1,2-dichlorovinyl)cysteine affects the susceptibility to Lipopolysaccharides] which results in increased expression of WHSC1L2P mRNA (PMID 35811015)
- [S-(1,2-dichlorovinyl)cysteine co-treated with Lipopolysaccharides] results in increased expression of WHSC1L2P mRNA (PMID 35811015)
- [S-(1,2-dichlorovinyl)cysteine affects the susceptibility to Lipopolysaccharides] which results in increased expression of WIPF3 mRNA (PMID 35811015)
- [S-(1,2-dichlorovinyl)cysteine co-treated with Lipopolysaccharides] results in decreased expression of WIPF3 mRNA (PMID 35811015)
- S-(1,2-dichlorovinyl)cysteine inhibits the reaction [Lipopolysaccharides results in increased expression of WNT1 mRNA] (PMID 35811015)
- [S-(1,2-dichlorovinyl)cysteine affects the susceptibility to Lipopolysaccharides] which results in increased expression of WNT11 mRNA (PMID 35811015)
- [S-(1,2-dichlorovinyl)cysteine co-treated with Lipopolysaccharides] results in increased expression of WNT11 mRNA (PMID 35811015)
- [S-(1,2-dichlorovinyl)cysteine affects the susceptibility to Lipopolysaccharides] which results in increased expression of WNT2 mRNA (PMID 35811015)
- [S-(1,2-dichlorovinyl)cysteine co-treated with Lipopolysaccharides] results in increased expression of WNT2 mRNA (PMID 35811015)
- S-(1,2-dichlorovinyl)cysteine inhibits the reaction [Lipopolysaccharides results in increased expression of WNT4 mRNA] (PMID 35811015)
- [S-(1,2-dichlorovinyl)cysteine affects the susceptibility to Lipopolysaccharides] which results in increased expression of WNT5A mRNA (PMID 35811015)
- [S-(1,2-dichlorovinyl)cysteine co-treated with Lipopolysaccharides] results in increased expression of WNT5A mRNA (PMID 35811015)
- [S-(1,2-dichlorovinyl)cysteine affects the susceptibility to Lipopolysaccharides] which results in increased expression of WNT5A-AS1 mRNA (PMID 35811015)
- [S-(1,2-dichlorovinyl)cysteine affects the susceptibility to Lipopolysaccharides] which results in increased expression of WNT5B mRNA (PMID 35811015)
- [S-(1,2-dichlorovinyl)cysteine co-treated with Lipopolysaccharides] results in decreased expression of WNT5B mRNA (PMID 35811015)
- S-(1,2-dichlorovinyl)cysteine inhibits the reaction [Lipopolysaccharides results in decreased expression of WNT6 mRNA] (PMID 35811015)
- [S-(1,2-dichlorovinyl)cysteine affects the susceptibility to Lipopolysaccharides] which results in increased expression of WSCD2 mRNA (PMID 35811015)
- [S-(1,2-dichlorovinyl)cysteine co-treated with Lipopolysaccharides] results in decreased expression of WSCD2 mRNA (PMID 35811015)
- [S-(1,2-dichlorovinyl)cysteine affects the susceptibility to Lipopolysaccharides] which results in increased expression of WT1 mRNA (PMID 35811015)
- [S-(1,2-dichlorovinyl)cysteine affects the susceptibility to Lipopolysaccharides] which results in increased expression of WT1-AS mRNA (PMID 35811015)
- [S-(1,2-dichlorovinyl)cysteine affects the susceptibility to Lipopolysaccharides] which results in increased expression of WTAP mRNA (PMID 35811015)
- [S-(1,2-dichlorovinyl)cysteine co-treated with Lipopolysaccharides] results in increased expression of WTAP mRNA (PMID 35811015)
- [S-(1,2-dichlorovinyl)cysteine affects the susceptibility to Lipopolysaccharides] which results in increased expression of WWC1 mRNA (PMID 35811015)
- [S-(1,2-dichlorovinyl)cysteine co-treated with Lipopolysaccharides] results in decreased expression of WWTR1 mRNA (PMID 35811015)
- S-(1,2-dichlorovinyl)cysteine inhibits the reaction [Lipopolysaccharides results in increased expression of XAF1 mRNA] (PMID 35811015)
- 4-phenylbutyric acid inhibits the reaction [Lipopolysaccharides results in increased expression of XBP1 protein alternative form] (PMID 28245985)
- [Estrogens, Conjugated (USP) co-treated with Lipopolysaccharides] results in increased expression of XBP1 mRNA (PMID 31217279)
- [S-(1,2-dichlorovinyl)cysteine co-treated with Lipopolysaccharides] results in increased expression of XBP1P1 mRNA (PMID 35811015)
